Signed pathway graph from BioCarta. Organism: Homo sapiens.

- G1 phase of mitotic cell cycle activates or gives rise to (+) CDK6/cyclin D3; CDK4/cyclin D2; Cyclin E/CDK2; CDK4/cyclin D1
- CDKN1A activates or gives rise to (+) CDK4/cyclin D1; CDK4/cyclin D2; Cyclin E/CDK2; CYCLIN A/CDK2
- CDC25A activates or gives rise to (+) CDC2/cyclin A; CYCLIN A/CDK2; CDC2/cyclin B
- CDKN2A activates or gives rise to (+) CDK6/cyclin D3; CDK4/cyclin D2; CDK4/cyclin D1
- G2 phase of mitotic cell cycle activates or gives rise to (+) CDC2/cyclin A; CDC2/cyclin B
- CDKN1B activates or gives rise to (+) CYCLIN A/CDK2; Cyclin E/CDK2
- RBL1 is released or formed from E2F-1/p107
- RB1 is released or formed from RB/E2F-1
- S phase of mitotic cell cycle activates or gives rise to (+) CYCLIN A/CDK2
- CDK7/cyclin H activates or gives rise to (+) CYCLIN A/CDK2
- CDKN2B activates or gives rise to (+) CDK4/cyclin D1
- CDKN2C activates or gives rise to (+) CDK4/cyclin D1
- CDKN2D activates or gives rise to (+) CDK4/cyclin D1
- CDC2/cyclin A is a complex of M phase, CCNA1, CDC2
- E2F1 is released or formed from Cyclin E/CDK2, CDK4/cyclin D1, CYCLIN A/CDK2, S phase of mitotic cell cycle, CDK6/cyclin D3, CDC2/cyclin A, G2 phase of mitotic cell cycle, CDK4/cyclin D2, G1 phase of mitotic cell cycle, E2F-1/p107, RB/E2F-1
- E2F-1/DP-1 is a complex of TFDP1, E2F1

Genes (16): CCNA1, CDC25A, CDK2, CDK4, CDK6, CDK7, CDKN1A, CDKN1B, CDKN2A, CDKN2B, CDKN2C, CDKN2D, E2F1, RB1, RBL1, TFDP1

Pathway: cyclins and cell cycle regulation